Automatic matches of the figure's words to Homo sapiens gene names (unchecked): CTSK, IMPACT, TNF, CXCL10, AN

Caption: Microorganisms promote or inhibit tumorigenesis by affecting different immunocytes in the TME. (a) Helicobacter hepaticus activates macrophages. Macrophages inhibit the production of IL‐10, which inhibits the development of breast tumours. Some commensal microbiota stimulate macrophages to increase c‐Jun phosphorylation in CRC cells via the JNK signalling pathway, accelerating CRC cell proliferation. Intestinal microbiota dysbacteriosis induces tumour cells to secrete CTSK, thereby activating macrophages via mTOR‐dependent pathways. CTSK stimulates macrophages to secrete IL‐10 and IL‐17, promoting the invasion and metastasis of CRC cells. Intestinal flora dysbacteriosis directly activates macrophages. Macrophages release IL‐6, TNF‐α and CXCL10. IL‐6 and TNF‐α accelerate the development of CRC by promoting EMT. CXCL10 induces the infiltration of T cells in the TME and promotes HCC development. Intestinal microbiota dysbacteriosis also induces the production of IL‐25 derived from tuft cells. IL‐25 promotes EMT and the migration of HCC cells. (b) Helicobacter hepaticus activates neutrophils. Neutrophils increase the levels of NO and TNF‐α, activate the NF‐κB signalling pathway and lead to CRC. (c) Lactobacillus reuteri stimulates Treg cells. Treg cells inhibit the development of breast tumours by promoting apoptosis. (d) Enterotoxic Bacteroides fragilis can also activate Th17 cells through the STAT3 signalling pathway. Th17 cells release IL‐17 cytokines. IL‐17 promotes STAT3 phosphorylation in the colorectal epithelium and tumour cells, thereby promoting tumorigenesis. (e) EBTF activates MDSCs through the STAT3 and NF‐κB signalling pathways, directly promoting tumorigenesis. Fusobacterium nucleatum increases MDSC populations. MDSCs show significant T‐cell suppression activity, leading to tumorigenesis. (f) F. nucleatum suppresses T cells indirectly through MDSCs. F. nucleatum also directly inhibits T cells. T cells play a role in inhibiting tumour development in the TME. Some strains activate T cells through DCs in the TME to inhibit the growth of CRC. (g) DCs secrete IFN and TNF to initiate T‐cell activation. Hepcidin can repair the intestinal mucosa. (h) Lactobacillus plantarum‐induced NK cells enhance IL‐22 production. IL‐22 provides protection of the intestinal epithelial barrier. NK cells promote T‐cell differentiation, enhancing the antitumour immune response and delay tumour formation
Paper: Interaction between intestinal microbiota and tumour immunity in the tumour microenvironment. Xiuxiu Yang, et al. Immunology. 2021 Nov;164(3):476-493. PMC8517597, F2
Pathway figure: Interaction between intestinal microbiota and tumour immunity in the tumour microenvironment
